LAMP2 (lysosomal-associated membrane protein 2)
Signalling relations curated in SPIKE. Organism: Homo sapiens.

Downstream: LAMP2 activates (+) the regulation of the regulation of Autolysosome by Amphisome by Lysosome, acting on Lysosome. necessary for function of autolysosome, targeting to lysosome [Tanaka 2000, PMID 10972293] [Eskelinen 2002, PMID 12221139]
Downstream: LAMP2 activates (+) Autolysosome [Tanaka 2000, PMID 10972293] [Eskelinen 2002, PMID 12221139]
Interacts with: Lysosome (CHIP) [PMID 16973206]